EC 3.5.4.1: cytosine deaminase (BRENDA) (part 5 of 5)
Reaction: cytosine + H2O = Uracil + NH3

Protein in Arthrobacter sp.: J11 [Kim 1987b]; JH-13 [Yu 1991]; studied in [Kim 1998]
Natural substrates and products in Arthrobacter sp.: cytosine + H2O -> uracil + NH3 [Kim 1987b, Yu 1991, Kim 1998]
Localisation in Arthrobacter sp.: extracellular (strain JH-13) [Yu 1991]; extracellular [Kim 1998]
Molecular weight in Arthrobacter sp.: 37000 Da [Kim 1987b, Yu 1991]; 200000 Da (cytosine deaminase I, gel filtration) [Kim 1987b]
Names used in Arthrobacter sp.: cytosine deaminase I [Kim 1987b]; cytosine deaminase II [Kim 1987b]

Protein in Pseudomonas putida: IFO 3757; AKU 0820; ATCC 4359 [Sakai 1976]; type S; IFO 3757; IFO 3738 [Sakai 1975b]; IFO 3738; 77 AKU 875 [Kim 1987a]
Natural substrates and products in Pseudomonas putida: cytosine + H2O -> uracil + NH3 [Sakai 1976, Sakai 1975b, Kim 1987a]
Substrates and products in Pseudomonas putida: creatinine + H2O -> N-methylhydantoin + NH3 [Kim 1987a]; creatinine is no substrate [Kim 1987a]
Specific activity in Pseudomonas putida: 0.1 µmol/min/mg [Sakai 1975b]; 0.23 µmol/min/mg [Sakai 1975b]
Molecular weight in Pseudomonas putida: 260000 Da [Kim 1987a]

Protein in Chromobacterium violaceum YK 391: YK 391 [Yu 1998, Kim 1998]; intracellular isoform [Kim 2005, Kim 2004]
Natural substrates and products in Chromobacterium violaceum YK 391: cytosine + H2O -> uracil + NH3 [Yu 1998, Kim 1998]
Substrates and products in Chromobacterium violaceum YK 391: 5-fluorocytosine + H2O -> 5-fluorouracil + NH3 [Yu 1998, Kim 1998, Kim 2004]; 5-methylcytosine + H2O -> thymine + NH3 [Yu 1998, Kim 1998, Kim 2004]; 6-azacytosine + H2O -> 6-azauracil + NH3 [Kim 2004]; cytosine + H2O -> uracil + NH3 [Kim 2004]; no substrate: 5-azacytosine [Kim 2004]

Protein in Mus musculus: renal cell carcinoma tumor-bearing mice [Hwang 2005]; Apobec1 (P51908), Apobec3 (Q99J72) [Renard 2010]
Function in Mus musculus: physiological function (for woodchuck hepatitis virus mAPOBEC3 is operative) [Renard 2010]; physiological function (mHBV (mouse transgenic model of HBV replication) is edited in vivo by mAPOBEC1 (mA1) and not mAPOBEC3) [Renard 2010]
Source tissue in Mus musculus: liver [Renard 2010]
Application in Mus musculus: medicine (inhibition of tumor growth in mice treated with gene transfer of interleukin IL-12 plus enzyme/5-fluorcytosine is significantly greater than in mice treated with enzyme or IL-12 alone. Combined gene transfer increases splenic natural killer cell activity and interferon-gamma production by slenocytes and increases tumor growth inhibition and mean animal survival time) [Hwang 2005]
Names used in Mus musculus: APOBEC1 [Renard 2010]; APOBEC3 [Renard 2010]

Protein in Achromobacter denitrificans: ssp. denitrificans J9 [Kim 1987b]
Natural substrates and products in Achromobacter denitrificans: cytosine + H2O -> uracil + NH3 [Kim 1987b]
Molecular weight in Achromobacter denitrificans: 35000 Da (cytosine deaminase II, gel filtration) [Kim 1987b]; 37000 Da (cytosine deaminase II, gel filtration) [Kim 1987b]; 200000 Da (cytosine deaminase I, gel filtration) [Kim 1987b]
Names used in Achromobacter denitrificans: cytosine deaminase I [Kim 1987b]; cytosine deaminase II [Kim 1987b]

Protein in Citrobacter freundii: S-96 AKU 0009 [Sakai 1976]; K-1 AKU 0011; S-96 AKU 0009 [Sakai 1975b]
Natural substrates and products in Citrobacter freundii: cytosine + H2O -> uracil + NH3 [Sakai 1976, Sakai 1975b]
Specific activity in Citrobacter freundii: 0.26 µmol/min/mg (strain K-1 AKU 0011) [Sakai 1975b]; 0.32 µmol/min/mg (strain AKU 0009) [Sakai 1975b]

Protein in Proteus mirabilis: IFO 3849 [Sakai 1976, Kim 1987a]; type S; IFO 3849 [Sakai 1975b]
Natural substrates and products in Proteus mirabilis: cytosine + H2O -> uracil + NH3 [Sakai 1976, Sakai 1975b, Kim 1987a]
Substrates and products in Proteus mirabilis: creatinine + H2O -> N-methylhydantoin + NH3 [Kim 1987a]
Molecular weight in Proteus mirabilis: 200000 Da [Kim 1987a]

Protein in Pseudomonas cruciviae: IFO 12047 [Sakai 1976, Kim 1987a]; type S; IFO 12047 [Sakai 1975b]
Natural substrates and products in Pseudomonas cruciviae: cytosine + H2O -> uracil + NH3 [Sakai 1976, Sakai 1975b, Kim 1987a]
Substrates and products in Pseudomonas cruciviae: creatinine + H2O -> N-methylhydantoin + NH3 [Kim 1987a]
Specific activity in Pseudomonas cruciviae: 0.41 µmol/min/mg [Sakai 1975b]

Protein in Burkholderia cepacia: ATCC 17759 [West 1987]
Natural substrates and products in Burkholderia cepacia: cytosine + H2O -> uracil + NH3 [West 1987]
Specific activity in Burkholderia cepacia: 0.12 µmol/min/mg ((NH4)2SO4 as nitrogen source) [West 1987]; 1 µmol/min/mg (asparagine as nitrogen source) [West 1987]; 2.7 µmol/min/mg (cytosine as nitrogen source) [West 1987]

Protein in Enterobacter cloacae: IAM 1221 [Sakai 1976]; type S; IAM 1221 [Sakai 1975b]
Natural substrates and products in Enterobacter cloacae: cytosine + H2O -> uracil + NH3 [Sakai 1976, Sakai 1975b]
Specific activity in Enterobacter cloacae: 0.1 µmol/min/mg [Sakai 1975b]

Protein in Klebsiella aerogenes: IFO 12059 [Sakai 1976]; type S; IFO 3319 [Sakai 1975b]
Natural substrates and products in Klebsiella aerogenes: cytosine + H2O -> uracil + NH3 [Sakai 1976, Sakai 1975b]
Specific activity in Klebsiella aerogenes: 0.52 µmol/min/mg [Sakai 1975b]

Protein in Proteus vulgaris: IFO 3167 [Sakai 1976]; type S; IFO 3851 [Sakai 1975b]
Natural substrates and products in Proteus vulgaris: cytosine + H2O -> uracil + NH3 [Sakai 1976, Sakai 1975b]
Specific activity in Proteus vulgaris: 0.14 µmol/min/mg [Sakai 1975b]

Protein in Pseudomonas aeruginosa: IFO 3456 [Sakai 1976]; type S; IFO 3456 [Sakai 1975b]
Natural substrates and products in Pseudomonas aeruginosa: cytosine + H2O -> uracil + NH3 [Sakai 1976, Sakai 1975b]
Specific activity in Pseudomonas aeruginosa: 0.6 µmol/min/mg [Sakai 1975b]

Protein in Pseudomonas chlororaphis: IFO 3904 [Sakai 1976, Kim 1987a]; type S; IFO 3904 [Sakai 1975b]
Natural substrates and products in Pseudomonas chlororaphis: cytosine + H2O -> uracil + NH3 [Sakai 1976, Sakai 1975b, Kim 1987a]
Substrates and products in Pseudomonas chlororaphis: creatinine + H2O -> N-methylhydantoin + NH3 [Kim 1987a]

Protein in Pseudomonas coronafaciens pv. striafaciens: IFO 3309 [Sakai 1976, Sakai 1975b]
Natural substrates and products in Pseudomonas coronafaciens pv. striafaciens: cytosine + H2O -> uracil + NH3 [Sakai 1976, Sakai 1975b]
Specific activity in Pseudomonas coronafaciens pv. striafaciens: 0.1 µmol/min/mg [Sakai 1975b]; 0.31 µmol/min/mg [Sakai 1975b]

Protein in Pseudomonas fluorescens: IFO 3081 [Sakai 1976]; IFO 3081; type P [Sakai 1975b]
Natural substrates and products in Pseudomonas fluorescens: cytosine + H2O -> uracil + NH3 [Sakai 1976, Sakai 1975b]
Specific activity in Pseudomonas fluorescens: 0.19 µmol/min/mg [Sakai 1975b]

Protein in Pseudomonas schuylkilliensis: IFO 12055 [Sakai 1976]; type S; IFO 12055 [Sakai 1975b]
Natural substrates and products in Pseudomonas schuylkilliensis: cytosine + H2O -> uracil + NH3 [Sakai 1976, Sakai 1975b]
Specific activity in Pseudomonas schuylkilliensis: 0.22 µmol/min/mg [Sakai 1975b]

Protein in Pseudomonas trifolii: IFO 12056 [Sakai 1976]; type S; IFO 12056 [Sakai 1975b]
Natural substrates and products in Pseudomonas trifolii: cytosine + H2O -> uracil + NH3 [Sakai 1976, Sakai 1975b]
Specific activity in Pseudomonas trifolii: 0.22 µmol/min/mg [Sakai 1975b]

Protein in Salmonella enterica subsp. enterica serovar Typhimurium HD11-AE2: HD11-AE2 [West 1982, West 1988]
Natural substrates and products in Salmonella enterica subsp. enterica serovar Typhimurium HD11-AE2: cytosine + H2O -> uracil + NH3 [West 1982, West 1988]
Substrates and products in Salmonella enterica subsp. enterica serovar Typhimurium HD11-AE2: 5-fluorocytosine + H2O -> 5-fluorouracil + NH3 [West 1982, West 1988]; 5-methylcytosine, cytidine, deoxycytidine and CMP are no substrates [West 1982]

Protein in Aspergillus fumigatus IFO5840: IFO5840 [Yu 1991, Erbs 1997]
Natural substrates and products in Aspergillus fumigatus IFO5840: cytosine + H2O -> uracil + NH3 [Yu 1991, Erbs 1997]
Substrates and products in Aspergillus fumigatus IFO5840: 5-fluorocytosine + H2O -> 5-fluorouracil + NH3 [Yu 1991]; 5-methylcytosine + H2O -> thymine + NH3 [Yu 1991]

Protein in Candida albicans: studied in [Erbs 1997]
Natural substrates and products in Candida albicans: cytosine + H2O -> uracil + NH3 [Erbs 1997]
Cloning in Candida albicans: FCA1 gene cloned from a genomic Candida albicans gene bank, constructed in the low-copy vector pMK122 [Erbs 1997]
Application in Candida albicans: medicine (facilitate pharmacological advance, possible application is transfer of FCY1 and FCA1 to mammalian cells naturally lacking enzyme activity, these genes should confer lethal sensitivity to 5-fluorocytosine) [Erbs 1997]

Protein in Candida dubliniensis: studied in [McManus 2009]
Substrates and products in Candida dubliniensis: 5-fluorocytosine + H2O -> 5-fluorouracil + NH3 [McManus 2009]
Variants in Candida dubliniensis: S29L (the substitution in the cytosine deaminase Fca1p is responsible for clade-specific fluorocytosine resistance in Candida dubliniensis) [McManus 2009]
Names used in Candida dubliniensis: Fca1p [McManus 2009]

Protein in Saccharomyces cerevisiae ATCC 204508: FCY1 (Q12178) [Zhao 2017, Blacklock 2018, Leonhardt 2019]
Substrates and products in Saccharomyces cerevisiae ATCC 204508: cytosine + H2O -> uracil + NH3 [Zhao 2017]; the rate-determining step of the reaction concerns the breaking of the product-metal binding state and has a barrier of about 18 kcal/mol. The protonation of cytosine by Glu64 in the substrate binding stage as well as the product transport step are also important and influence the whole catalytic efficiency, due to their considerable barriers (12-13 kcal/mol). The driving force for the overall enzymatic reaction likely comes from the reactant delivery to the active site of the protein [Zhao 2017]; 5-fluorocytosine + H2O -> 5-fluorouracil + NH3 [Leonhardt 2019]

Protein in Alcaligenes faecalis: IAM 0101 [Sakai 1976]; AKU 0101; type S [Sakai 1975b]
Natural substrates and products in Alcaligenes faecalis: cytosine + H2O -> uracil + NH3 [Sakai 1976, Sakai 1975b]

Protein in Bacillus subtilis: IFO 3026 [Sakai 1976, Sakai 1975b]
Natural substrates and products in Bacillus subtilis: cytosine + H2O -> uracil + NH3 [Sakai 1976, Sakai 1975b]
Specific activity in Bacillus subtilis: 0.1 µmol/min/mg [Sakai 1975b]

Protein in Escherichia coli K12 AKU 0005: studied in [Sakai 1976, Sakai 1975b, Kim 1987a]
Natural substrates and products in Escherichia coli K12 AKU 0005: cytosine + H2O -> uracil + NH3 [Sakai 1976, Sakai 1975b, Kim 1987a]
Substrates and products in Escherichia coli K12 AKU 0005: creatinine + H2O -> N-methylhydantoin + NH3 [Kim 1987a]

Protein in Pseudomonas taetrolens: IFO 3460 [Sakai 1976, Sakai 1975b]
Natural substrates and products in Pseudomonas taetrolens: cytosine + H2O -> uracil + NH3 [Sakai 1976, Sakai 1975b]
Specific activity in Pseudomonas taetrolens: 0.1 µmol/min/mg [Sakai 1975b]

Protein in Ralstonia solanacearum: IFO 12510 [Sakai 1976]; type S; IFO 12510 [Sakai 1975b]
Natural substrates and products in Ralstonia solanacearum: cytosine + H2O -> uracil + NH3 [Sakai 1976, Sakai 1975b]

Protein in Serratia polymuthicum: AKU 0062 [Sakai 1976, Sakai 1975b]
Natural substrates and products in Serratia polymuthicum: cytosine + H2O -> uracil + NH3 [Sakai 1976, Sakai 1975b]
Specific activity in Serratia polymuthicum: 0.1 µmol/min/mg [Sakai 1975b]

Protein in Micrococcus flavus: AKU 0502 [Sakai 1975b]
Natural substrates and products in Micrococcus flavus: cytosine + H2O -> uracil + NH3 [Sakai 1975b]
Specific activity in Micrococcus flavus: 0.1 µmol/min/mg [Sakai 1975b]

Protein in Pseudomonas fragi: IFO 3458 [Sakai 1975b]
Natural substrates and products in Pseudomonas fragi: cytosine + H2O -> uracil + NH3 [Sakai 1975b]
Specific activity in Pseudomonas fragi: 0.1 µmol/min/mg [Sakai 1975b]

Protein in Serratia marcescens type S: type S [Sakai 1975b, Yu 1976b]
Natural substrates and products in Serratia marcescens type S: cytosine + H2O -> uracil + NH3 [Sakai 1975b, Yu 1976b]
Substrates and products in Serratia marcescens type S: 5-methylcytosine, cytidine, 5'-CMP, adenine, adenosine, 5'-AMP, guanine, guanosine, 5'-GMP and GMP are no substrates [Sakai 1975b]

Protein in Flavobacterium filamentosum: studied in [Kim 1987a]
Natural substrates and products in Flavobacterium filamentosum: cytosine + H2O -> uracil + NH3 [Kim 1987a]
Substrates and products in Flavobacterium filamentosum: creatinine + H2O -> N-methylhydantoin + NH3 [Kim 1987a]

Protein in Paenibacillus polymyxa: studied in [Kim 1998]
Natural substrates and products in Paenibacillus polymyxa: cytosine + H2O -> uracil + NH3 [Kim 1998]
Inhibitors (-) in Paenibacillus polymyxa: p-chloromercuribenzoic acid [Kim 1998]

Protein in Escherichia coli GIA39(DE3): studied in [Fuchita 2009]
Substrates and products in Escherichia coli GIA39(DE3): 5-fluorocytosine + H2O -> 5-fluorouracil + NH3 [Fuchita 2009]; cytosine + H2O -> uracil + NH3 [Fuchita 2009]

Protein in Sus scrofa: pigs express four different A3 mRNAs encoding poA3Z2, poA3Z3, and by read-through transcription and alternatively splicing poA3Z2-Z3 and poA3Z2-Z3 splice variant A (SVA) [Doerrschuck 2011]
Function in Sus scrofa: physiological function (porcine A3 is tested toward their antiretroviral activity against porcine endogenous retrovirus (PERV) and murine leukemia virus (MuLV) using novel single-round reporter viruses. The porcine A3Z2, A3Z3 and A3Z2-Z3 mRNAs are packaged into PERV particles and inhibit PERV replication in a dose-dependent manner. The antiretroviral effect correlate with editing by the porcine A3s with a trinucleotide preference for 5' TGC for A3Z2 and A3Z2-Z3 and 5' CAC for A3Z3) [Doerrschuck 2011]
Names used in Sus scrofa: APOBEC3 [Doerrschuck 2011]

Protein in Achromobacter liquidum: IFO 3084 [Sakai 1976]
Natural substrates and products in Achromobacter liquidum: cytosine + H2O -> uracil + NH3 [Sakai 1976]

Protein in Achromobacter polymorph / Achromobacter polymorph AKU 0122: AKU 0122 [Sakai 1976]
Natural substrates and products in Achromobacter polymorph / Achromobacter polymorph AKU 0122: cytosine + H2O -> uracil + NH3 [Sakai 1976]

Protein in Agrobacterium tumefaciens: AKU 0300; IAM 1526 [Sakai 1976]
Natural substrates and products in Agrobacterium tumefaciens: cytosine + H2O -> uracil + NH3 [Sakai 1976]

Protein in Agrobacterium tumefaciens AKU 0300: AKU 0300 [Sakai 1976]
Natural substrates and products in Agrobacterium tumefaciens AKU 0300: cytosine + H2O -> uracil + NH3 [Sakai 1976]

Protein in Agrobacterium tumefaciens IAM 1526: IAM 1526 [Sakai 1976]
Natural substrates and products in Agrobacterium tumefaciens IAM 1526: cytosine + H2O -> uracil + NH3 [Sakai 1976]

Protein in Alcaligenes faecalis IAM 0101: IAM 0101 [Sakai 1976]
Natural substrates and products in Alcaligenes faecalis IAM 0101: cytosine + H2O -> uracil + NH3 [Sakai 1976]

Protein in Alcaligenes viscolactis / Alcaligenes viscolactis IAM 1517: IAM 1517 [Sakai 1976]
Natural substrates and products in Alcaligenes viscolactis / Alcaligenes viscolactis IAM 1517: cytosine + H2O -> uracil + NH3 [Sakai 1976]

Protein in Enterobacter cloacae IAM 1221: IAM 1221 [Sakai 1976, Sakai 1975b]
Natural substrates and products in Enterobacter cloacae IAM 1221: cytosine + H2O -> uracil + NH3 [Sakai 1976, Sakai 1975b]

Protein in Lactiplantibacillus plantarum: IFO 3070 [Sakai 1976]
Natural substrates and products in Lactiplantibacillus plantarum: cytosine + H2O -> uracil + NH3 [Sakai 1976]

Protein in Mycobacterium avium: IFO 3082 [Sakai 1976]
Natural substrates and products in Mycobacterium avium: cytosine + H2O -> uracil + NH3 [Sakai 1976]

Protein in Niallia circulans: IFO 3329 [Sakai 1976]
Natural substrates and products in Niallia circulans: cytosine + H2O -> uracil + NH3 [Sakai 1976]

Protein in Pseudomonas oleovorans: ATCC 12099 [Sakai 1976]
Natural substrates and products in Pseudomonas oleovorans: cytosine + H2O -> uracil + NH3 [Sakai 1976]

Protein in Pseudomonas putida AKU 0820: AKU 0820 [Sakai 1976]
Natural substrates and products in Pseudomonas putida AKU 0820: cytosine + H2O -> uracil + NH3 [Sakai 1976]

Protein in Serratia polymuthicum AKU 0062: AKU 0062 [Sakai 1976, Sakai 1975b]
Natural substrates and products in Serratia polymuthicum AKU 0062: cytosine + H2O -> uracil + NH3 [Sakai 1976, Sakai 1975b]

Protein in Xanthomonas arboricola pv. pruni / Xanthomonas arboricola pv. pruni IAM 1313: IAM 1313 [Sakai 1976]
Natural substrates and products in Xanthomonas arboricola pv. pruni / Xanthomonas arboricola pv. pruni IAM 1313: cytosine + H2O -> uracil + NH3 [Sakai 1976]

Protein in Xanthomonas campestris / Xanthomonas campestris IAM 1671: IAM 1671 [Sakai 1976]
Natural substrates and products in Xanthomonas campestris / Xanthomonas campestris IAM 1671: cytosine + H2O -> uracil + NH3 [Sakai 1976]

Protein in Alcaligenes faecalis AKU 0101: AKU 0101 [Sakai 1975b]
Natural substrates and products in Alcaligenes faecalis AKU 0101: cytosine + H2O -> uracil + NH3 [Sakai 1976, Sakai 1975b]

Protein in Alcaligenes faecalis type S / Enterobacter cloacae type S / Klebsiella aerogenes type S / Proteus mirabilis type S / Proteus vulgaris type S / Pseudomonas aeruginosa type S / Pseudomonas chlororaphis type S / Pseudomonas cruciviae type S / Pseudomonas putida type S / Pseudomonas schuylkilliensis type S / Pseudomonas trifolii type S / Ralstonia solanacearum type S: type S [Sakai 1975b]
Natural substrates and products in Alcaligenes faecalis type S / Enterobacter cloacae type S / Klebsiella aerogenes type S / Proteus mirabilis type S / Proteus vulgaris type S / Pseudomonas aeruginosa type S / Pseudomonas chlororaphis type S / Pseudomonas cruciviae type S / Pseudomonas putida type S / Pseudomonas schuylkilliensis type S / Pseudomonas trifolii type S / Ralstonia solanacearum type S: cytosine + H2O -> uracil + NH3 [Sakai 1975b]

Protein in Micrococcus flavus AKU 0502: AKU 0502 [Sakai 1975b]
Natural substrates and products in Micrococcus flavus AKU 0502: cytosine + H2O -> uracil + NH3 [Sakai 1975b]

Protein in Arthrobacter sp. J11: J11 [Kim 1987b]
Natural substrates and products in Arthrobacter sp. J11: cytosine + H2O -> uracil + NH3 [Kim 1987b]

Protein in Arthrobacter sp. JH-13: JH-13 [Yu 1991]
Natural substrates and products in Arthrobacter sp. JH-13: cytosine + H2O -> uracil + NH3 [Yu 1991]

Protein in Candida dubliniensis isolates SA113, SA109, Eg202, Eg204 and p7276: studied in [McManus 2009]
Substrates and products in Candida dubliniensis isolates SA113, SA109, Eg202, Eg204 and p7276: 5-fluorocytosine + H2O -> 5-fluorouracil + NH3 [McManus 2009]

References:
[Sakai 1976] Sakai, T.; Yu, T.; Omata, S. Distribution of enzymes related to cytidine degradation in bacteria (1976), Agric. Biol. Chem., 40, 1893-1895.
[Sakai 1975b] Sakai, T.; Yu, T.; Taniguchi, K.; Omata, S. Purification of cytosine deaminase from Pseudomonas aureofaciens (1975), Agric. Biol. Chem., 39, 2015-2020.
[Yu 1976b] Yu, T.; Sakai, T.; Omata, S. Kinetic properties of cytosine deaminase from Pseudomonas aureofaciens (1976), Agric. Biol. Chem., 40, 551-557.
[West 1982] West, T.P.; Shanley, M.S.; O'Donovan, G.A. Purification and some properties of cytosine deaminase from Salmonella typhimurium (1982), Biochim. Biophys. Acta, 791, 251-258.
[West 1988] West, T.P. Effect of pyrophosphate and orotidine monophosphate on cytosine deaminase regulatory properties (1988), Experientia, 41, 1563-1564.
[Kim 1987a] Kim, J.M.; Shimizu, S.; Yamada, H. Cytosine deaminase that hydrolyzes creatinine to N-methylhydantoin in various cytosine deaminase-forming microorganisms (1987), Arch. Microbiol., 147, 58-63.
[Kim 1987b] Kim, J.M.; Shimizu, S.; Yamada, H. Evidence for the presence of a cytosine deaminase that does not catalyze the deimination of creatine (1987), FEBS Lett., 210, 77-80.
[West 1987] West, T.P.; Chu, C.P. Pyrimidine base and nucleoside metabolism in Pseudomonas cepacia (1987), J. Basic Microbiol., 27, 283-286.
[Yu 1991] Yu, T.S.; Kim, J.K.; Kasuragi, T.; Sakai, T.; Tonomura, K. Purification and properties of cytosine deaminase from Aspergillus fumigatus (1991), J. Ferment. Bioeng., 72, 266-269.
[Erbs 1997] Erbs, P.; Exinger, F.; Jund, R. Characterization of the Saccharomyces cerevisiae FCY1 gene encoding cytosine deaminase and its homologue FCA1 of Candida albicans (1997), Curr. Genet., 31, 1-6.
[Yu 1998] Yu, T.S.; Kim, J.; Kim, H.S. Chemical modification of cytosine deaminase from Aspergillus fumigatus (1998), J. Microbiol., 36, 39-42.
[Kim 1998] Kim, T.H.; Yu, T.S. Chemical modification of extracellular cytosine deaminase from Chromobacterium violaceum YK 391 (1998), J. Microbiol. Biotechnol., 8, 581-587.
[Kim 2005] Kim, J.; Kim, T.H.; Yu, T.S. Chemical modification of intracellular cytosine deaminase from Chromobacterium violaceum YK 391 (2005), Biotechnol. Bioprocess Eng., 10, 180-185.
[Hwang 2005] Hwang, K.; Cho, W.; Yoo, J.; Yun, H.; Kim, S.; Im, D. Adenovirus-mediated interleukin-12 gene transfer combined with cytosine deaminase followed by 5-fluorocytosine treatment exerts potent antitumor activity in Renca tumor-bearing mice (2005), BMC Cancer, 5, 51.
[Kim 2004] Kim, J.; Yu, T.S. Purification and properties of intracellular cytosine deaminase from Chromobacterium violaceum YK 391 (2004), J. Microbiol. Biotechnol., 14, 1182-1189.
[McManus 2009] McManus, B.A.; Moran, G.P.; Higgins, J.A.; Sullivan, D.J.; Coleman, D.C. A Ser29Leu substitution in the cytosine deaminase Fca1p is responsible for clade-specific flucytosine resistance in Candida dubliniensis (2009), Antimicrob. Agents Chemother., 53, 4678-4685.
[Fuchita 2009] Fuchita, M.; Ardiani, A.; Zhao, L.; Serve, K.; Stoddard, B.L.; Black, M.E. Bacterial cytosine deaminase mutants created by molecular engineering show improved 5-fluorocytosine-mediated cell killing in vitro and in vivo (2009), Cancer Res., 69, 4791-4799.
[Renard 2010] Renard, M.; Henry, M.; Guetard, D.; Vartanian, J.P.; Wain-Hobson, S. APOBEC1 and APOBEC3 cytidine deaminases as restriction factors for hepadnaviral genomes in non-humans in vivo (2010), J. Mol. Biol., 400, 323-334.
[Doerrschuck 2011] Doerrschuck, E.; Fischer, N.; Bravo, I.G.; Hanschmann, K.M.; Kuiper, H.; Spoetter, A.; Moeller, R.; Cichutek, K.; Muenk, C.; Toenjes, R.R. Restriction of porcine endogenous retrovirus by porcine APOBEC3 cytidine deaminases (2011), J. Virol., 85, 3842-3857.
[Zhao 2017] Zhao, Y.; She, N.; Zhang, X.; Wang, C.; Mo, Y. Product release mechanism and the complete enzyme catalysis cycle in yeast cytosine deaminase (yCD) A computational study (2017), Biochim. Biophys. Acta, 1865, 1020-1029 .
[Blacklock 2018] Blacklock, K.M.; Yachnin, B.J.; Woolley, G.A.; Khare, S.D. Computational design of a photocontrolled cytosine deaminase (2018), J. Am. Chem. Soc., 140, 14-17 .
[Leonhardt 2019] Leonhardt, N.; Divol, F.; Chiarenza, S.; Deschamps, S.; Renaud, J.; Giacalone, C.; Laurent, N.; Berthome, R.; Peret, B. Tissue-specific inactivation by cytosine deaminase/uracil phosphoribosyl transferase as a tool to study plant biology (2019), Plant J., 101, 731-741 .